Organism: Saccharomyces cerevisiae S288C
EC: 2.7.4.9

Function:
Catalyzes the conversion of dTMP to dTDP.

Reactions catalysed:
5-Thymidylic acid + Adenosine triphosphate <=> Adenosine diphosphate + dTDP

Enzyme or complex: dTMP kinase (Thymidylate kinase, CDC8, UniProt P00572)